Candidate Homo sapiens genes, from OCR of the figure and alias matching: IL12B, SPP1, F2R, LEP, RBP4

Caption: Pathway network associated with PCOS. Five genes (LEP, SPP1, F2R, IL12B and RBP4) and two important pathways (the Jak-STAT signaling pathway and neuroactive ligand-receptor interaction) were involved in this pathway network. PCOS, polycystic ovarian syndrome; LEP, leptin; SPP1, secreted phosphoprotein 1; F2R, coagulation factor 2 receptor; IL12B, interleukin-12 subunit β; RBP4, retinol binding protein 4; KEGG, Kyoto Encyclopedia of Genes and Genomes.
Paper: Integrated analysis of DNA methylation and transcriptome profiling of polycystic ovary syndrome. Li Liu, et al. Mol Med Rep. 2020 May;21(5):2138-2150. PMC7115196, F6
Pathway figure: Pathway network associated with PCOS
